Phosphoproteome of the merozoite

Organism: Plasmodium falciparum 3D7
Source: Malaria Parasite Metabolic Pathways (MPMP)

Proteins in the map:
- PF3D7_0102200: ring-infected erythrocyte surface antigen
- PF3D7_0102500: erythrocyte binding antigen-181
- PF3D7_0104300: ubiquitin carboxyl-terminal hydrolase 1, putative
- PF3D7_0104800: apicomplexan amino acid transporter apiat8, putative
- PF3D7_0106300: calcium-transporting ATPase, ATP6
- PF3D7_0106700: small ribosomal subunit assembling AARP2 protein asparagine and aspartate rich protein 2
- PF3D7_0107500: Niemann-Pick type c1-related protein
- PF3D7_0110600: phosphatidylinositol-4-phosphate 5-kinase
- PF3D7_0202500: early transcribed membrane protein 2
- PF3D7_0205900: 26S proteasome regulatory subunit RPN1, putative
- PF3D7_0207600: serine repeat antigen 5
- PF3D7_0212900: arginyl-trna--protein transferase
- PF3D7_0214100: protein transport protein SEC31
- PF3D7_0217500: Calcium-dependent protein kinases; CDPK1
- PF3D7_0217800: 40S ribosomal protein S26
- PF3D7_0218700: pre-mRNA-processing protein 45, putative
- PF3D7_0219200: 40S ribosomal protein S30
- PF3D7_0219400: ribosome associated membrane protein RAMP4, putative
- PF3D7_0219600: replication factor c subunit 1
- PF3D7_0302900: exportin-1, putative
- PF3D7_0303200: lipin, putative
- PF3D7_0304200: EH domain-containing protein
- PF3D7_0307100: 40S ribosomal protein S12, putative
- PF3D7_0308200: T-complex protein 1 subunit eta
- PF3D7_0309500: asparagine synthetase [glutamine-hydrolyzing], putative
- PF3D7_0312500: apicomplexan amino acid transporter apiat10
- PF3D7_0317600: 40S ribosomal protein S11, putative
- PF3D7_0317700: CPSF (cleavage and polyadenylation specific factor), subunit A, putative
- PF3D7_0318200: DNA-directed RNA polymerase II subunit RPB1
- PF3D7_0319000: p4-type atpase atp7, putative
- PF3D7_0401800: Plasmodium exported protein (PHISTb), unknown function
- PF3D7_0403800: alpha/beta hydrolase, putative
- PF3D7_0405100: protein transport protein Sec24B, putative
- PF3D7_0405400: pre-mRNA-processing-splicing factor 8, putative
- PF3D7_0406100: V-type proton ATPase subunit B
- PF3D7_0409300: methyltransferase, putative
- PF3D7_0409600: replication protein A1, large subunit
- PF3D7_0409800: zinc finger protein, putative
- PF3D7_0413900: ubiquitin carboxyl-terminal hydrolase 13, putative
- PF3D7_0415300: cdc2-related protein kinase 3
- PF3D7_0415800: phil1-interacting candidate pic3
- PF3D7_0416000: RNA-binding protein, putative
- PF3D7_0416400: histone acetyltransferase, putative
- PF3D7_0416800: small GTP-binding protein sar1
- PF3D7_0420300: AP2 domain transcription factor
- PF3D7_0422400: 40S ribosomal protein S19
- PF3D7_0422500: pre-mRNA-splicing helicase BRR2, putative
- PF3D7_0423500: glideosome associated protein with multiple membrane spans 2
- PF3D7_0503300: serine/arginine-rich splicing factor 12
- PF3D7_0504000: cation transporting P-ATPase, ATPase3
- PF3D7_0505800: small ubiquitin-related modifier
- PF3D7_0506900: rhomboid protease ROM4
- PF3D7_0507100: 60S ribosomal protein L4
- PF3D7_0507700: nuclear protein localization protein 4, putative
- PF3D7_0508000: 6-cysteine protein
- PF3D7_0509800: phosphatidylinositol 4-kinase beta
- PF3D7_0511500: RNA pseudouridylate synthase, putative
- PF3D7_0513800: ras-related protein Rab-1A
- PF3D7_0515300: phosphatidylinositol 3-kinase
- PF3D7_0515900: NLI interacting factor-like phosphatase, putative
- PF3D7_0516700: ubiquitin carboxyl-terminal hydrolase 2, putative
- PF3D7_0517400: FACT complex subunit SPT16, putative
- PF3D7_0518500: ATP-dependent RNA helicase DDX23, putative
- PF3D7_0520900: S-adenosyl-L-homocysteine hydrolase adenosylhomocysteinase
- PF3D7_0521700: ATP-dependent RNA helicase ddx1, putative
- PF3D7_0523400: DnaJ protein, putative
- PF3D7_0525100: acyl-CoA synthetase
- PF3D7_0526200: ADP-ribosylation factor GTPase-activating protein 2
- PF3D7_0527200: ubiquitin carboxyl-terminal hydrolase 14
- PF3D7_0530900: formin 1
- PF3D7_0603400: trophozoite exported protein 1
- PF3D7_0603500: cation/H+ antiporter CAX
- PF3D7_0605500: cyclin dependent kinase binding protein, putative
- PF3D7_0606500: polypyrimidine tract binding protein, putative
- PF3D7_0607000: translation initiation factor IF-2, putative
- PF3D7_0608500: proteasome subunit alpha type-2, putative
- PF3D7_0609800: palmitoyltransferase, putative
- PF3D7_0610400: histone H3
- PF3D7_0610600: calcium-dependent protein kinase 2
- PF3D7_0610900: transcription elongation factor SPT5, putative
- PF3D7_0611400: swi/snf-related matrix-associated actin-dependent regulator of chromatin
- PF3D7_0613300: rhoptry protein ROP14
- PF3D7_0614300: major facilitator superfamily-related transporter, MFR1
- PF3D7_0615400: ribonuclease, putative
- PF3D7_0617800: histone H2A
- PF3D7_0617900: histone H3 variant
- PF3D7_0618600: rhomboid protease ROM10
- PF3D7_0619400: cell division cycle protein 48 homologue, putative
- PF3D7_0623100: nuclear polyadenylated rna-binding protein nab2
- PF3D7_0623800: tyrosine kinase-like protein, putative
- PF3D7_0624600: iswi chromatin-remodeling complex atpase
- PF3D7_0626800: pyruvate kinase
- PF3D7_0627300: E3 ubiquitin-protein ligase RNF5, putative
- PF3D7_0627700: transportin
- PF3D7_0628100: hect domain-containing protein 1, putative
- PF3D7_0628200: eukaryotic translation initiation factor 2-alpha kinase
- PF3D7_0628300: choline/ethanolaminephosphotransferase, putative
- PF3D7_0629500: amino acid transporter aat1
- PF3D7_0629700: SET domain protein, putative
- PF3D7_0629800: cullin-2, putative
- PF3D7_0704600: HECT-type E3 ubiquitin ligase UT
- PF3D7_0706400: 60S ribosomal protein L37
- PF3D7_0707300: rhoptry-associated membrane antigen
- PF3D7_0707700: E3 ubiquitin-protein ligase, putative
- PF3D7_0708400: heat shock protein 90
- PF3D7_0714000: histone H2B variant
- PF3D7_0714500: transcription elongation factor s-II, putative
- PF3D7_0715900: zinc transporter, putative
- PF3D7_0716000: RNA-binding protein, putative
- PF3D7_0720700: phosphoinositide-binding protein px1
- PF3D7_0727800: cation transporting ATPase, putative
- PF3D7_0728600: ring zinc finger protein, putative
- PF3D7_0730800: Plasmodium exported protein, unknown function
- PF3D7_0801700: sentrin-specific protease 2, putative
- PF3D7_0801800: mannose-6-phosphate isomerase, putative
- PF3D7_0802000: glutamate dehydrogenase, putative
- PF3D7_0802600: Adenylyl cyclase, Acb
- PF3D7_0803000: peptidyl-prolyl cis-trans isomerase
- PF3D7_0804900: GTPase-activating protein, putative
- PF3D7_0806500: DnaJ protein, putative
- PF3D7_0806800: v-type proton atpase subunit a, putative
- PF3D7_0807300: ras-related protein Rab-18
- PF3D7_0810000: acyl-CoA binding protein, putative
- PF3D7_0810300: protein phosphatase PPM5, putative
- PF3D7_0810600: ATP-dependent RNA helicase dbp1, putative
- PF3D7_0812400: karyopherin alpha
- PF3D7_0812500: RNA-binding protein, putative
- PF3D7_0814000: 60S ribosomal protein L13-2, putative
- PF3D7_0814200: DNA/RNA-binding protein Alba 1
- PF3D7_0815600: eukaryotic translation initiation factor 3 subunit G, putative
- PF3D7_0815800: vacuolar protein sorting-associated protein 9, putative
- PF3D7_0817900: high mobility group protein B2
- PF3D7_0818200: 14-3-3 protein
- PF3D7_0818900: PfHsp70-1
- PF3D7_0819900: U6 snRNA-associated Sm-like protein LSm3, putative
- PF3D7_0820500: protein transport protein YIF1, putative
- PF3D7_0821800: protein transport protein SEC61 subunit beta
- PF3D7_0823000: serine/threonine protein kinase vps15
- PF3D7_0823200: RNA-binding protein, putative
- PF3D7_0824400: nucleoside transporter 2, NT2
- PF3D7_0826100: HECT-like E3 ubiquitin ligase, putative
- PF3D7_0826700: receptor for activated c kinase
- PF3D7_0827900: protein disulfide isomerase
- PF3D7_0903400: ATP-dependent RNA helicase ddx60, putative
- PF3D7_0904100: AP-4 complex subunit epsilon, putative
- PF3D7_0904800: replication protein A1, small fragment
- PF3D7_0905300: dynein heavy chain, putative
- PF3D7_0905900: coatomer subunit beta, putative
- PF3D7_0906300: Maf-like protein, putative
- PF3D7_0907200: GTPase-activating protein, putative
- PF3D7_0907600: translation initiation factor SUI1, putative
- PF3D7_0913200: elongation factor 1-beta
- PF3D7_0914700: apicomplexan amino acid transporter apiat2, putative
- PF3D7_0915400: ATP-dependent 6-phosphofructokinase
- PF3D7_0916000: major facilitator superfamily domain-containing protein, MFS2
- PF3D7_0916700: RNA-binding protein musashi, putative
- PF3D7_0917900: PfHsp70-2
- PF3D7_0919000: nucleosome assembly protein
- PF3D7_0919100: DnaJ protein, putative
- PF3D7_0919800: TLD domain-containing protein
- PF3D7_0920000: elongation of fatty acids protein, putative
- PF3D7_0921600: tetratricopeptide repeat protein, putative
- PF3D7_0922100: ubiquitin-like protein, putative
- PF3D7_0923900: polyadenylate-binding protein 2, putative
- PF3D7_0926400: monocarboxylate transporter, putative
- PF3D7_0930300: merozoite surface protein 1
- PF3D7_0930500: diacylglycerol kinase, putative
- PF3D7_0930600: peptidyl-prolyl cis-trans isomerase
- PF3D7_0932100: protein MAM3, putative
- PF3D7_0932300: M18 aspartyl aminopeptidase
- PF3D7_0933000: cstf domain-containing protein, putative
- PF3D7_0934800: cAMP-dependent protein kinase catalytic subunit
- PF3D7_0935000: U2 small nuclear ribonucleoprotein B'', putative
- PF3D7_1002400: transformer-2 protein homolog beta, putative
- PF3D7_1003600: inner membrane complex protein 1c, putative
- PF3D7_1004000: 60S ribosomal protein L13, putative
- PF3D7_1004200: WD repeat-containing protein, putative
- PF3D7_1004300: E3 ubiquitin-protein ligase, putative
- PF3D7_1004400: RNA-binding protein, putative
- PF3D7_1006200: DNA/RNA-binding protein Alba 3
- PF3D7_1006800: G-strand-binding protein 2
- PF3D7_1007900: eukaryotic translation initiation factor 3 subunit d, putative
- PF3D7_1008000: histone deacetylase 2
- PF3D7_1008800: nucleolar protein 5, putative
- PF3D7_1010200: DNA2/NAM7 helicase, putative
- PF3D7_1010300: succinate dehydrogenase subunit 4, putative
- PF3D7_1011400: proteasome subunit beta type-5
- PF3D7_1011700: DNA repair protein RAD23, putative
- PF3D7_1011800: PRE-binding protein
- PF3D7_1012700: NLI interacting factor-like phosphatase, putative
- PF3D7_1012900: autophagy-related protein 18
- PF3D7_1013500: phosphoinositide-specific phospholipase C
- PF3D7_1013900: translation initiation factor eIF-2B subunit delta, putative
- PF3D7_1014400: MO15-related protein kinase
- PF3D7_1014600: transcriptional coactivator ADA2
- PF3D7_1017000: DNA polymerase delta catalytic subunit
- PF3D7_1018600: trna wybutosine-synthesizing protein, putative
- PF3D7_1019000: eukaryotic translation initiation factor subunit eIF2A, putative
- PF3D7_1019900: autophagy-related protein 8
- PF3D7_1022400: serine/arginine-rich splicing factor 4
- PF3D7_1027300: peroxiredoxin merozoite capping protein 1
- PF3D7_1027800: 60S ribosomal protein L3
- PF3D7_1030100: pre-mRNA-splicing factor ATP-dependent RNA helicase PRP22, putative
- PF3D7_1030200: claudin-like apicomplexan microneme protein
- PF3D7_1032100: mRNA-decapping enzyme subunit 1, putative
- PF3D7_1032500: DER1-like protein, putative
- PF3D7_1032800: centrosomal protein CEP110, putative
- PF3D7_1033700: bromodomain protein 2
- PF3D7_1033900: ubiquitin-conjugating enzyme e2, putative
- PF3D7_1035700: duffy binding-like merozoite surface protein
- PF3D7_1037600: TFIIH basal transcription factor complex helicase XBP subunit, putative
- PF3D7_1038000: antigen UB05
- PF3D7_1102800: early transcribed membrane protein 11.2
- PF3D7_1103700: casein kinase II beta chain
- PF3D7_1103800: CCR4-NOT transcription complex subunit not1-g, putative
- PF3D7_1104100: syntaxin, Qa-SNARE family
- PF3D7_1104200: chromatin remodeling protein
- PF3D7_1107300: polyadenylate-binding protein-interacting protein 1, putative
- PF3D7_1107800: AP2 domain transcription factor, putative
- PF3D7_1108600: endoplasmic reticulum-resident calcium binding protein
- PF3D7_1109900: 60S ribosomal protein L36
- PF3D7_1110200: pre-mRNA-processing factor 6, putative
- PF3D7_1110400: RNA-binding protein, putative
- PF3D7_1111600: endonuclease/exonuclease/phosphatase family protein, putative
- PF3D7_1114100: rhomboid protease ROM1
- PF3D7_1116500: folate transporter 2 FT2
- PF3D7_1117700: GTP-binding nuclear protein RAN/TC4
- PF3D7_1118300: insulinase, putative
- PF3D7_1118500: nucleolar protein 56, putative
- PF3D7_1119000: acyl-CoA-binding protein, putative
- PF3D7_1119300: splicing factor U2AF small subunit, putative
- PF3D7_1119400: ubiquitin-protein ligase, putative
- PF3D7_1119500: AP-4 complex subunit mu, putative
- PF3D7_1119900: protein transport protein sec16, putative
- PF3D7_1120100: phosphoglycerate mutase, putative
- PF3D7_1121000: palmitoyltransferase DHHC3
- PF3D7_1121600: parasitophorous vacuole membrane antigen QF 116 exported protein 1 circumsporozoite-related antigen
- PF3D7_1123100: calcium-dependent protein kinase 7
- PF3D7_1123900: 13 kda ribonucleoprotein-associated protein, putative
- PF3D7_1124100: beach domain-containing protein, putative
- PF3D7_1124600: ethanolamine kinase
- PF3D7_1125800: kelch domain-containing protein, putative
- PF3D7_1126000: threonine--tRNA ligase
- PF3D7_1126200: 40S ribosomal protein S18, putative
- PF3D7_1127600: CRAL/TRIO domain-containing protein, putative
- PF3D7_1128200: multiprotein bridging factor type 1, putative
- PF3D7_1129100: parasitophorous vacuolar protein 1
- PF3D7_1129900: apicomplexan amino acid transporter apiat4
- PF3D7_1130200: 60S ribosomal protein P0
- PF3D7_1130400: 26S protease regulatory subunit 6A, putative
- PF3D7_1131100: serpentine receptor 1, putative, PfSr1
- PF3D7_1131800: oxysterol-binding protein, putative
- PF3D7_1132000: ubiquitin-like protein, putative
- PF3D7_1132200: T-complex protein 1 subunit alpha
- PF3D7_1132300: nucleic acid binding protein, putative
- PF3D7_1132600: pre-mRNA-splicing factor 38A, putative
- PF3D7_1133300: LEM3/CDC50 family protein, putative
- PF3D7_1133400: apical membrane antigen 1
- PF3D7_1134800: coatomer subunit delta
- PF3D7_1136300: tudor staphylococcal nuclease
- PF3D7_1136500: casein kinase 1
- PF3D7_1136800: DnaJ protein, putative
- PF3D7_1138400: guanylyl cyclase alfa Gca
- PF3D7_1138500: protein phosphatase 2C protein phosphatase PPM2
- PF3D7_1138700: kelch13 interaction candidate kic5
- PF3D7_1141400: phosphatidylinositol N-acetylglucosaminyltransferase subunit H, putative
- PF3D7_1142500: 60S ribosomal protein L28
- PF3D7_1145100: coatomer subunit gamma, putative
- PF3D7_1145400: dynamin-like protein
- PF3D7_1147200: tubulin--tyrosine ligase, putative
- PF3D7_1149200: ring-infected erythrocyte surface antigen
- PF3D7_1202900: high mobility group protein B1
- PF3D7_1204300: eukaryotic translation initiation factor 5A
- PF3D7_1205500: zinc finger protein, putative
- PF3D7_1205800: high mobility group protein B3, putative
- PF3D7_1206200: eukaryotic translation initiation factor 3 subunit C, putative
- PF3D7_1206700: eukaryotic translation initiation factor 5, putative
- PF3D7_1208400: amino acid transporter, putative
- PF3D7_1209200: U6 snRNA-associated Sm-like protein LSm7, putative
- PF3D7_1209300: telomere repeat-binding zinc finger protein, putative
- PF3D7_1209500: cGMP-specific 3',5'-cyclic phosphodiesterase alpha
- PF3D7_1212700: eukaryotic translation initiation factor 3 subunit A, putative
- PF3D7_1212900: bromodomain protein 2, putative
- PF3D7_1218300: AP-2 complex subunit mu
- PF3D7_1218400: triose or hexose phosphate/phosphate translocator, putative
- PF3D7_1219600: phospholipid-transporting ATPase 2
- PF3D7_1220300: cell cycle associated protein, putative
- PF3D7_1222700: glideosome-associated protein 45
- PF3D7_1223100: cAMP-dependent protein kinase regulatory subunit
- PF3D7_1223200: nucleus export protein BRR6, putative
- PF3D7_1223400: phospholipid-transporting ATPase, putative
- PF3D7_1223700: vacuolar iron transporter. VIT
- PF3D7_1224000: GTP cyclohydrolase I
- PF3D7_1224300: polyadenylate-binding protein 1, putative
- PF3D7_1225800: ubiquitin-activating enzyme E1
- PF3D7_1226600: proliferating cell nuclear antigen 2
- PF3D7_1226800: ataxin-3, putative
- PF3D7_1229100: multidrug resistance-associated protein 2, MRP2
- PF3D7_1231100: ras-related protein Rab-2
- PF3D7_1231400: membrane protein icm1
- PF3D7_1231600: pre-mRNA-splicing factor ATP-dependent RNA helicase PRP2, putative
- PF3D7_1233600: asparagine and aspartate rich protein 1
- PF3D7_1235200: V-type K+-independent H+-translocating inorganic pyrophosphatase, VP2
- PF3D7_1235300: CCR4-NOT transcription complex subunit 4, putative
- PF3D7_1236800: protein-s-isoprenylcysteine o-methyltransferase
- PF3D7_1238800: acyl-CoA synthetase
- PF3D7_1242600: protein farnesyltransferase subunit alpha
- PF3D7_1243500: vacuolar protein-sorting-associated protein 32, putative
- PF3D7_1243900: double C2-like domain-containing protein
- PF3D7_1244100: N-alpha-acetyltransferase 15, NatA auxiliary subunit, putative
- PF3D7_1244600: ADP-ribosylation factor GTPase-activating protein 1, arfgap1
- PF3D7_1245100: kinesin-13, putative
- PF3D7_1245800: epsin-like protein, putative
- PF3D7_1248200: RNA-binding protein, putative
- PF3D7_1249300: protein phosphatase PPM4, putative
- PF3D7_1251200: coronin
- PF3D7_1301600: erythrocyte binding antigen-140
- PF3D7_1304100: DNA ligase I
- PF3D7_1304200: CorA-like Mg2+ transporter protein, putative, MIT2
- PF3D7_1304500: small heat shock protein, putative
- PF3D7_1306400: 26S protease regulatory subunit 10B, putative; 26S proteasome AAA-ATPase subunit RPT4, putative
- PF3D7_1306800: RED-like protein, putative
- PF3D7_1307900: tripartite motif protein, putative
- PF3D7_1309100: 60S ribosomal protein L24, putative
- PF3D7_1311400: AP-1 complex subunit mu-1
- PF3D7_1311500: 26S protease regulatory subunit 7, putative; 26S proteasome AAA-ATPase subunit RPT1, putative
- PF3D7_1312900: eukaryotic translation initation factor 4 gamma
- PF3D7_1315900: exportin-T, putative
- PF3D7_1316100: inositol polyphosphate kinase, putative
- PF3D7_1316600: CTP:phosphocholine cytidylyltransferase
- PF3D7_1317800: 40S ribosomal protein S19
- PF3D7_1319300: tRNA (guanine(26)-n(2))-dimethyltransferase, putative
- PF3D7_1320200: TBC domain protein, putative
- PF3D7_1320600: ras-related protein Rab-11A
- PF3D7_1323700: glideosome associated protein with multiple membrane spans 1
- PF3D7_1328500: alpha/beta-hydrolase, putative
- PF3D7_1329100: myosin F
- PF3D7_1330400: ER lumen protein retaining receptor 1, putative
- PF3D7_1332000: syntaxin, Qa-SNARE family
- PF3D7_1332800: eukaryotic translation initiation factor 6, putative
- PF3D7_1333600: U3 small nucleolar RNA-associated protein 4, putative
- PF3D7_1334200: chaperone binding protein, putative
- PF3D7_1337800: calcium-dependent protein kinase 5, CDPK5
- PF3D7_1339900: ABC transporter B family member 5, putative, ABCB5
- PF3D7_1340700: ras-related protein Rab-11B
- PF3D7_1340900: sodium-dependent phosphate transporter, PiT
- PF3D7_1342000: 40S ribosomal protein S6
- PF3D7_1342600: myosin A
- PF3D7_1343000: phosphoethanolamine N-methyltransferase
- PF3D7_1343400: DNA repair protein RAD5, putative
- PF3D7_1343700: kelch protein K13
- PF3D7_1345600: inner membrane complex protein
- PF3D7_1346100: protein transport protein SEC61 subunit alpha
- PF3D7_1347200: nucleoside transporter 1, NT1
- PF3D7_1347500: DNA/RNA-binding protein Alba 4
- PF3D7_1349200: glutamate--tRNA ligase, putative
- PF3D7_1351400: 60S ribosomal protein L17, putative
- PF3D7_1353400: Ran-binding protein, putative
- PF3D7_1356600: regulator of chromosome condensation, putative
- PF3D7_1358700: yop1-like protein, putative
- PF3D7_1358800: 40S ribosomal protein S15
- PF3D7_1358900: GTP-binding protein, putative
- PF3D7_1359400: Cugbp Elav-like family member 1
- PF3D7_1360700: E3 SUMO-protein ligase PIAS, putative
- PF3D7_1361100: protein transport protein Sec24A
- PF3D7_1363400: polyubiquitin binding protein, putative
- PF3D7_1367100: U1 small nuclear ribonucleoprotein 70 kda homolog, putative
- PF3D7_1401400: early transcribed membrane protein 14.1
- PF3D7_1401600: Plasmodium exported protein (PHISTb), unknown function; MEC domain-containing protein
- PF3D7_1407100: rRNA 2'-O-methyltransferase fibrillarin, putative
- PF3D7_1407800: plasmepsin IV
- PF3D7_1408600: 40S ribosomal protein S8e, putative
- PF3D7_1409600: histidine phosphatase, putative
- PF3D7_1409800: CUGBP Elav-like family member 2
- PF3D7_1410400: rhoptry-associated protein 1
- PF3D7_1410600: eukaryotic translation initiation factor 2 subunit gamma, putative
- PF3D7_1411200: rhomboid protease ROM8
- PF3D7_1412600: deoxyhypusine synthase
- PF3D7_1414300: 60S ribosomal protein L10, putative
- PF3D7_1414500: atypical protein kinase, ABC-1 family, putative
- PF3D7_1416100: protein SEY1, putative
- PF3D7_1417200: CCR4-NOT transcription complex subunit not1, putative
- PF3D7_1421200: 40S ribosomal protein S25
- PF3D7_1423300: serine/threonine protein phosphatase 7
- PF3D7_1424100: 60S ribosomal protein L5, putative
- PF3D7_1424400: 60S ribosomal protein L7-3, putative
- PF3D7_1426100: transcription factor btf3, putative
- PF3D7_1426700: phosphoenolpyruvate carboxylase
- PF3D7_1427900: leucine-rich repeat protein
- PF3D7_1428200: major facilitator superfamily domain-containing protein, putative, MFS5
- PF3D7_1428300: proliferation-associated protein 2g4, putative
- PF3D7_1428500: protein kinase, putative
- PF3D7_1429000: protein archease, putative
- PF3D7_1429800: coatamer beta subunit, putative
- PF3D7_1430300: acid phosphatase, putative
- PF3D7_1433900: protein kinase, putative
- PF3D7_1434000: CCR4-associated factor 16, putative
- PF3D7_1435300: glutamate synthase [NADH], putative
- PF3D7_1435500: clathrin light chain, putative
- PF3D7_1436600: cGMP-dependent protein kinase
- PF3D7_1437000: N-acetyltransferase, putative
- PF3D7_1437200: ribonucleoside-diphosphate reductase large subunit, putative
- PF3D7_1437400: pantothenate kinase 2
- PF3D7_1438000: eukaryotic translation initiation factor eIF2A, putative
- PF3D7_1438100: secretory complex protein 62
- PF3D7_1438400: metacaspase-2
- PF3D7_1438500: cleavage and polyadenylation specificity factor subunit 3, putative
- PF3D7_1438900: thioredoxin peroxidase 1
- PF3D7_1439500: oocyst rupture protein 2, putative
- PF3D7_1441400: FACT complex subunit SSRP1, putative
- PF3D7_1442300: tRNA import protein tRIP
- PF3D7_1443000: serine/threonine protein kinase
- PF3D7_1443800: pre-mrna-splicing factor cwc24
- PF3D7_1444500: eukaryotic initiation factor 2alpha kinase 1
- PF3D7_1444800: fructose-bisphosphate aldolase
- PF3D7_1445400: protein serine/threonine kinase-1
- PF3D7_1445900: ATP-dependent RNA helicase ddx17
- PF3D7_1446400: pyruvate dehydrogenase E1 component subunit beta
- PF3D7_1447900: multidrug resistance protein 2, MDR2
- PF3D7_1448600: SNARE protein, putative
- PF3D7_1449100: CLASP domain-containing protein, putative
- PF3D7_1450000: serine/threonine protein kinase, putative
- PF3D7_1450100: signal recognition particle subunit SRP54
- PF3D7_1450400: E3 ubiquitin-protein ligase znf598, putative
- PF3D7_1451100: elongation factor 2
- PF3D7_1451800: sortilin
- PF3D7_1452000: rhoptry neck protein 2
- PF3D7_1452500: syntaxin-6, putative
- PF3D7_1453800: glucose-6-phosphate dehydrogenase-6-phosphogluconolactonase
- PF3D7_1454700: 6-phosphogluconate dehydrogenase, decarboxylating, putative
- PF3D7_1457000: signal peptide peptidase
- PF3D7_1459700: pyridoxal 5'-phosphate synthase, putative
- PF3D7_1461300: 40S ribosomal protein S28e, putative
- PF3D7_1462800: glyceraldehyde-3-phosphate dehydrogenase
- PF3D7_1465300: tRNA 3'-trailer sequence RNase, putative
- PF3D7_1466100: protein phosphatase containing kelch-like domains
- PF3D7_1466300: 26S proteasome regulatory subunit RPN2, putative
- PF3D7_1467900: rab GTPase activator, putative
- PF3D7_1468100: MORC family protein
- PF3D7_1468900: zinc finger protein, putative
- PF3D7_1471100: exported protein 2
- PF3D7_1471200: inorganic anion exchanger, inorganic anion antiporter, SulP
- PF3D7_1471400: diacylglycerol kinase, putative
- PF3D7_1472200: histone deacetylase, putative
- PF3D7_1473200: DnaJ protein, putative
- PF3D7_1473700: nucleoporin NUP116/NSP116, putative
- PF3D7_1474500: splicing factor 3A subunit 1, putative
- PF3D7_1474900: trailer hitch homolog, putative
- PF3D7_1475600: bromodomain protein 4, putative, bdp4
- PF3D7_1476300: Plasmodium exported protein (PHISTb), unknown function

Category: Biochemistry > Post-translational - Single amino acid modification
